# lipA

Organism: Escherichia coli K-12 MG1655
Source: RegulonDB 14.5
Location: 659251-660216, reverse strand
Promoter sequences: the transcription start is the capital letter

Genes in order:
1. lipA (b0628): lipoyl synthase

Transcription units:
- lipA, from promoter lipAp, start -85 from lipA, sequence ttacattttcgcgaccgctttggctgctttcaggtccgtttcaatgatatactgccagtcGttaattcaaaaatagttgat. Weak evidence, PMID 2014, 20718955, 24816490.
